Regulon: AcrR regulon
Organism: Salmonella typhimurium LT2
Source: RegPrecise 3
Regulator type: Transcription factor
Regulation mode: repressor
Size: 3 genes in 2 operons
Method: comparative genomics reconstruction; positions are relative to the first gene's start codon
Biological process: Multidrug resistance
Effector: Rhodamine 6G; Ethidium bromide; Proflavin
Regulator family: TetR
Regulator locus tag: STM0477
Regulog: AcrR - Enterobacteriales

Regulated operons:
- acrA-acrB. Site: TACATACATTTATGGATGTATGTA at -113 (score 7.8). Genes: acrA (STM0476): acriflavine resistance protein A; acrB (STM0475): acriflavin resistance protein B.
- acrR. Site: TACATACATCCATAAATGTATGTA at -52 (score 6.9). Genes: acrR (STM0477): acrAB operon repressor.
